Reaction: Pyruvate + ATP + H2O <-> Phosphoenolpyruvate + Phosphate + AMP (SABIO-RK)

Escherichia coli: pyruvate, water dikinase (EC 2.7.9.2), ppsA (P23538). Source: Phosphoenolpyruvate synthetase of Escherichia coli. Purification, some properties, and the role of divalent metal ions (PMID 4319237).
  ATP + Pyruvate + H2O => AMP + Phosphoenolpyruvate + Phosphate; cofactor Mg2+; pH 8, 23 °C; Km(ATP) 2.8e-05 M, concentration(Mg2+) 0.002 M, Km(Pyruvate) 8.3e-05 M
  ATP + H2O + Pyruvate => AMP + Phosphate + Phosphoenolpyruvate; cofactor Mg2+; pH 8, 23 °C; Km(Mg2+) 0.00042 M, Km(ATP) 2.4e-05 M, concentration(Pyruvate) 0.0075 M, Vmax 4.667e-05 mol s^-1 g^-1
  H2O + ATP + Pyruvate => Phosphate + AMP + Phosphoenolpyruvate; cofactor Mn2+; pH 8, 23 °C; Km(Mn2+) 2e-05 to 2.3e-05 M, Km(ATP) 2.9e-06 M, concentration(Pyruvate) 0.0075 M, Vmax 6.333e-06 mol s^-1 g^-1
  ATP + Pyruvate + H2O => Phosphoenolpyruvate + Phosphate + AMP; cofactor Mg2+; pH 8, 23 °C; Km(Mg2+) 0.00027 M, concentration(Pyruvate) 0.01 M, Km(ATP) 6.6e-05 M, Ki(Mg2+) 0.00042 M
  Pyruvate + ATP + H2O => AMP + Phosphoenolpyruvate + Phosphate; cofactor Mg2+; pH 8, 23 °C; Ki(Pyruvate) 0.00061 M, Km(Mg2+) 0.00042 M, concentration(ATP) 0.00032 M
  Phosphate + Phosphoenolpyruvate + AMP => Pyruvate + ATP + H2O; cofactor Mg2+; pH 6.8, 25 °C; Km(Phosphate) 0.0104 M, concentration(Phosphoenolpyruvate) 0.001 M, concentration(Mg2+) 0.005 M, concentration(unknown compound) 0.082 mg/ml, concentration(AMP) 0.001 M
Escherichia coli: pyruvate, water dikinase (EC 2.7.9.2), ppsA (P23538). Source: Stereoselective interactions of phosphoenolpyruvate analogues with phosphoenolpyruvate-utilizing enzymes (PMID 5484464).
  Phosphoenolpyruvate + AMP + Phosphate => ATP + Pyruvate + H2O; pH 6.5, 25 °C; Km(Phosphoenolpyruvate) 1.79e-05 ± 2.4e-06 M, concentration(AMP) 0.001 M
Oncorhynchus mykiss: pyruvate kinase (EC 2.7.1.40), PK (Q98TA0). Source: Glucokinase and hexokinase expression and activities in rainbow trout tissues: changes with food deprivation and refeeding (PMID 16614057).
  Phosphate + AMP + Phosphoenolpyruvate => H2O + ATP + Pyruvate; tissue liver; specific enz. activity 6.2e-05 ± 6e-06 katal g^-1, concentration(Phosphoenolpyruvate) 9e-05 to 0.002 M
  AMP + Phosphate + Phosphoenolpyruvate => ATP + H2O + Pyruvate; tissue liver; concentration(Phosphoenolpyruvate) 9e-05 to 0.002 M, specific enz. activity 5.367e-05 ± 6.833e-06 katal g^-1
  Phosphoenolpyruvate + Phosphate + AMP => Pyruvate + H2O + ATP; tissue liver; concentration(Phosphoenolpyruvate) 9e-05 to 0.002 M, specific enz. activity 9.767e-05 ± 4.833e-06 katal g^-1
  AMP + Phosphoenolpyruvate + Phosphate => H2O + Pyruvate + ATP; tissue hypothalamus; specific enz. activity 0.0001135 ± 7e-06 katal g^-1, concentration(Phosphoenolpyruvate) 5e-05 to 0.001 M
  AMP + Phosphate + Phosphoenolpyruvate => H2O + Pyruvate + ATP; tissue hypothalamus; specific enz. activity 0.0001058 ± 5.167e-06 katal g^-1, concentration(Phosphoenolpyruvate) 5e-05 to 0.001 M
  Phosphate + Phosphoenolpyruvate + AMP => H2O + Pyruvate + ATP; tissue hypothalamus; specific enz. activity 0.0001047 ± 5.167e-06 katal g^-1, concentration(Phosphoenolpyruvate) 5e-05 to 0.001 M
  AMP + Phosphate + Phosphoenolpyruvate => Pyruvate + H2O + ATP; tissue midbrain; concentration(Phosphoenolpyruvate) 5e-05 to 0.001 M, specific enz. activity 0.0002983 ± 7.85e-05 katal g^-1
  Phosphate + Phosphoenolpyruvate + AMP => H2O + ATP + Pyruvate; tissue midbrain; specific enz. activity 0.0001257 ± 3.083e-05 katal g^-1, concentration(Phosphoenolpyruvate) 5e-05 to 0.001 M
  AMP + Phosphoenolpyruvate + Phosphate => Pyruvate + H2O + ATP; tissue midbrain; concentration(Phosphoenolpyruvate) 5e-05 to 0.001 M, specific enz. activity 9.25e-05 ± 3.833e-06 katal g^-1
  Phosphate + Phosphoenolpyruvate + AMP => Pyruvate + ATP + H2O; tissue hindbrain; concentration(Phosphoenolpyruvate) 5e-05 to 0.001 M, specific enz. activity 6.483e-05 ± 8.334e-06 katal g^-1
  AMP + Phosphate + Phosphoenolpyruvate => ATP + H2O + Pyruvate; tissue hindbrain; specific enz. activity 6.383e-05 ± 1.2e-05 katal g^-1, concentration(Phosphoenolpyruvate) 5e-05 to 0.001 M
  AMP + Phosphoenolpyruvate + Phosphate => Pyruvate + ATP + H2O; tissue hindbrain; concentration(Phosphoenolpyruvate) 5e-05 to 0.001 M, specific enz. activity 0.0001377 ± 1.2e-05 katal g^-1
  Phosphoenolpyruvate + AMP + Phosphate => ATP + H2O + Pyruvate; tissue cerebrum; concentration(Phosphoenolpyruvate) 5e-05 to 0.001 M, specific enz. activity 8.867e-05 ± 7.833e-06 katal g^-1
  AMP + Phosphate + Phosphoenolpyruvate => Pyruvate + H2O + ATP; tissue cerebrum; concentration(Phosphoenolpyruvate) 5e-05 to 0.001 M, specific enz. activity 9.484e-05 ± 8e-06 katal g^-1
  Phosphate + AMP + Phosphoenolpyruvate => ATP + H2O + Pyruvate; tissue cerebrum; specific enz. activity 8.884e-05 ± 4.833e-06 katal g^-1, concentration(Phosphoenolpyruvate) 5e-05 to 0.001 M
  Phosphate + Phosphoenolpyruvate + AMP => Pyruvate + H2O + ATP; tissue kidney; concentration(Phosphoenolpyruvate) 9e-05 to 0.002 M, specific enz. activity 5.1e-05 ± 7e-06 katal g^-1
  Phosphate + Phosphoenolpyruvate + AMP => Pyruvate + H2O + ATP; tissue kidney; specific enz. activity 4.917e-05 ± 2.833e-06 katal g^-1, concentration(Phosphoenolpyruvate) 9e-05 to 0.002 M
  AMP + Phosphoenolpyruvate + Phosphate => ATP + H2O + Pyruvate; tissue kidney; specific enz. activity 4.85e-05 ± 3.333e-06 katal g^-1, concentration(Phosphoenolpyruvate) 9e-05 to 0.002 M
  AMP + Phosphoenolpyruvate + Phosphate => H2O + ATP + Pyruvate; tissue gill; concentration(Phosphoenolpyruvate) 9e-05 to 0.002 M, specific enz. activity 3e-05 ± 2.5e-06 katal g^-1
  Phosphoenolpyruvate + AMP + Phosphate => H2O + Pyruvate + ATP; tissue gill; concentration(Phosphoenolpyruvate) 9e-05 to 0.002 M, specific enz. activity 3.267e-05 ± 4.667e-06 katal g^-1
  Phosphate + Phosphoenolpyruvate + AMP => ATP + Pyruvate + H2O; tissue gill; concentration(Phosphoenolpyruvate) 9e-05 to 0.002 M, specific enz. activity 2.583e-05 ± 1.5e-06 katal g^-1
  Phosphoenolpyruvate + Phosphate + AMP => Pyruvate + H2O + ATP; tissue erythrocyte; concentration(Phosphoenolpyruvate) 9e-05 to 0.002 M, specific enz. activity 3.833e-06 ± 5e-07 katal g^-1
  Phosphoenolpyruvate + Phosphate + AMP => H2O + ATP + Pyruvate; tissue erythrocyte; specific enz. activity 4.667e-06 ± 6.667e-07 katal g^-1, concentration(Phosphoenolpyruvate) 9e-05 to 0.002 M
  Phosphoenolpyruvate + AMP + Phosphate => Pyruvate + H2O + ATP; tissue erythrocyte; concentration(Phosphoenolpyruvate) 9e-05 to 0.002 M, specific enz. activity 4.5e-06 ± 6.667e-07 katal g^-1
Pyrococcus furiosus: pyruvate, water dikinase (EC 2.7.9.2), ppsA (P42850). Source: An AMP-dependent (ATP-forming) kinase in the hyperthermophilic archaeon Pyrococcus furiosus: characterization and novel physiological role (PMID 10087174).
  Phosphate + AMP + Phosphoenolpyruvate => ATP + H2O + Pyruvate; 50 °C; concentration(Phosphate) 0.1 M, Km(AMP) 0.0001 M, concentration(Phosphoenolpyruvate) 0.005 M
  Phosphoenolpyruvate + AMP + Phosphate => ATP + H2O + Pyruvate; 50 °C; concentration(AMP) 0.005 M, concentration(Phosphate) 0.1 M, Km(Phosphoenolpyruvate) 0.001 M
  AMP + Phosphoenolpyruvate + Phosphate => Pyruvate + ATP + H2O; 50 °C; concentration(Phosphoenolpyruvate) 0.005 M, concentration(AMP) 0.005 M, Km(Phosphate) 0.035 M
  Phosphate + AMP + Phosphoenolpyruvate => H2O + ATP + Pyruvate
Pyrococcus furiosus: pyruvate, water dikinase (EC 2.7.9.2), ppsA (P42850). Source: Phosphoenolpyruvate synthetase from the hyperthermophilic archaeon Pyrococcus furiosus (PMID 11133966).
  H2O + ATP + Pyruvate => Phosphate + Phosphoenolpyruvate + AMP; cofactor Mg2+; pH 8.4, 80 °C; concentration(Mg2+) 0.01 M, concentration(ATP) 0.004 M, kcat/Km(Pyruvate) 1.43e+07 M^-1 s^-1, concentration(Pyruvate) 4e-06 to 0.004 M, Km(Pyruvate) 0.00011 M, kcat 1573 s^-1
  H2O + ATP + Pyruvate => AMP + Phosphoenolpyruvate + Phosphate; cofactor Mg2+; pH 8.4, 80 °C; kcat 1326 s^-1, concentration(ATP) 4e-06 to 0.004 M, Km(ATP) 0.00039 M, kcat/Km(ATP) 3.4e+06 M^-1 s^-1, concentration(Mg2+) 0.01 M, concentration(Pyruvate) 0.004 M
  Phosphate + Phosphoenolpyruvate + AMP => H2O + Pyruvate + ATP; cofactor Mg2+; pH 8.4, 80 °C; concentration(Phosphoenolpyruvate) 4e-06 to 0.004 M, concentration(Phosphate) 0.01 M, concentration(Mg2+) 0.01 M, concentration(AMP) 0.004 M, kcat 12.6 s^-1, kcat/Km(Phosphoenolpyruvate) 3.15e+04 M^-1 s^-1, Km(Phosphoenolpyruvate) 0.0004 M
  AMP + Phosphoenolpyruvate + Phosphate => H2O + ATP + Pyruvate; cofactor Mg2+; pH 8.4, 80 °C; concentration(AMP) 0.004 M, Km(Phosphate) 0.0384 M, kcat 11.9 s^-1, concentration(Phosphoenolpyruvate) 0.004 M, concentration(Mg2+) 0.01 M, kcat/Km(Phosphate) 315 M^-1 s^-1, concentration(Phosphate) 0.0001 to 0.1 M
  AMP + Phosphoenolpyruvate + Phosphate => ATP + Pyruvate + H2O; cofactor Mg2+; pH 8.4, 80 °C; Km(AMP) 0.001 M, kcat 8.7 s^-1, concentration(Mg2+) 0.01 M, kcat/Km(AMP) 8700 M^-1 s^-1, concentration(AMP) 4e-06 to 0.004 M, concentration(Phosphoenolpyruvate) 0.004 M, concentration(Phosphate) 0.01 M